MNXR121184: reaction in the MetaNetX namespace

Reaction: a deoxyribonucleic acid (MNXM162317) + S-methyl-L-cysteine residue (MNXM728745) = [Protein]-L-cysteine (MNXM73306) + a DNA methyl phosphotriester (MNXM744085)
Not balanced or not checked.
Compounds:
- a deoxyribonucleic acid (MNXM162317; metacycM:DNA-N), C10H14O14P3*4, charge -3, SMILES [*]OP(=O)([O-])OC[C@H]1O[C@@H]([*])C[C@@H]1OP(=O)([O-])OC[C@H]1O[C@@H]([*])C[C@@H]1OP(=O)([O-])O[*]
- S-methyl-L-cysteine residue (MNXM728745; chebi:82612), C4H7NOS*2, charge 0, SMILES [*]N[C@@H](CSC)C([*])=O
- [Protein]-L-cysteine (MNXM73306; keggC:C02743), C4H6N2O2S*2, charge 0, SMILES [*]NC(=O)[C@H](CS)NC([*])=O
- a DNA methyl phosphotriester (MNXM744085; metacycM:a-DNA-methyl-phosphotriester), C11H17O14P3*4, charge -2, SMILES [*]OP(=O)([O-])OC[C@H]1O[C@@H]([*])C[C@@H]1OP(=O)(OC)OC[C@H]1O[C@@H]([*])C[C@@H]1OP(=O)([O-])O[*]
EC numbers: 2.1.1.M37

The same reaction in each source database:
- MetaCyc RXN-17823: a DNA methyl phosphotriester + a [protein]-L-cysteine => a deoxyribonucleic acid + a [protein]-S-methyl-L-cysteine + H+
